Curated chemical-gene interactions, Comparative Toxicogenomics Database
Organism: Meriones unguiculatus

Effects on cell and tissue processes:
- [Finasteride affects testosterone biosynthetic process] which results in decreased abundance of the compound, in Serum (PMID 31454150)

Compound: Testosterone (MeSH D013739)
